Pathway: farnesyl diphosphate biosynthesis
Organism: Picosynechococcus sp. (strain ATCC 27264 / PCC 7002 / PR-6) (Agmenellum quadruplicatum)

Class: Isoprenoid biosynthesis

Sub-pathway: farnesyl diphosphate from geranyl diphosphate and isopentenyl diphosphate
Step 1 of 1: Geranylgeranyl pyrophosphate synthase, gene crtE (SYNPCC7002_A1085), UniProt B1XJV9, EC 2.5.1.29, 2.5.1.1, 2.5.1.10
  isopentenyl diphosphate + dimethylallyl diphosphate => (2E)-geranyl diphosphate + diphosphate [RHEA:22408] PMID:32523588
  isopentenyl diphosphate + (2E)-geranyl diphosphate => (2E,6E)-farnesyl diphosphate + diphosphate [RHEA:19361] PMID:32523588
  isopentenyl diphosphate + (2E,6E)-farnesyl diphosphate => (2E,6E,10E)-geranylgeranyl diphosphate + diphosphate [RHEA:17653] PMID:32523588
  Cofactors: Mg(2+)
  Evidence for the pathway: experimental (PMID:32523588)
